Plant Extracts
Danio rerio, Comparative Toxicogenomics Database, MeSH D010936

Effects on cell and tissue processes:
- Plant Extracts affects hatching, in Embryo, Nonmammalian (PMID 30086270)
- Plant Extracts results in decreased locomotion involved in locomotory behavior, in Embryo, Nonmammalian (PMID 30086270)
